Curated model of A. baumannii ATCC 19606 (BioModels MODEL2406250008): Glycolysis / Gluconeogenesis; rn00030 Pentose phosphate pathway; rn00500 Starch and sucrose metabolism; rn00520 Amino sugar and nucleotide sugar metabolism; rn01100 Metabolic pathways; rn01110 Biosynthesis of secondary metabolites; rn01120 Microbial metabolism in diverse environments; rn01200 Carbon metabolism
Organism: Acinetobacter baumannii ATCC 19606 = CIP 70.34 = JCM 6841
1 reaction and 1 gene.

- alpha-D-Glucose 6-phosphate <=> beta-D-Fructose 6-phosphate in the cytoplasm. alpha-D-Glucose 6-phosphate ketol-isomerase (EC 5.3.1.9), encoded by PROKKA_01040.